LAT-PLC-gamma-1-p85-GRB2-CBL-VAV-SLP-76 signaling complex, C305 activated

Organism: Homo sapiens

Subunits
E3 ubiquitin-protein ligase CBL (CBL, UniProt P22681), EC 6.3.2.-. Participates in signal transduction in hematopoietic cells. Adapter protein that functions as a negative regulator of many signaling pathways that start from receptors at the cell surface. Acts as an E3 ubiquitin-protein ligase, which accepts ubiquitin from specific E2 ubiquitin-conjugating enzymes, and then transfers it to substrates promoting their degradation by the proteasome. Recognizes activated receptor tyrosine kinases, including PDGFA, EGF and CSF1, and terminates signaling
Growth factor receptor-bound protein 2 (GRB2, UniProt P62993). Isoform GRB3-3 does not bind to phosphorylated epidermal growth factor receptor (EGFR) but inhibits EGF-induced transactivation of a RAS-responsive element. Isoform GRB3-3 acts as a dominant negative protein over GRB2 and by suppressing proliferative signals, may trigger active programmed cell death
Linker for activation of T-cells family member 1 (LAT, UniProt O43561). Required for TCR (T-cell antigen receptor)- and pre-TCR- mediated signaling, both in mature T-cells and during their development. Involved in FCGR3 (low affinity immunoglobulin gamma Fc region receptor III)-mediated signaling in natural killer cells and FCER1 (high affinity immunoglobulin epsilon receptor)-mediated signaling in mast cells. Couples activation of these receptors and their associated kinases with distal intracellular events such as mobilization of intracellular calcium stores, PKC activation, MAPK activation or cytoskeletal reorganization through the recruitment of PLCG1, GRB2, GRAP2, and other signaling molecules
Lymphocyte cytosolic protein 2 (LCP2, UniProt Q13094)
Phosphatidylinositol 3-kinase regulatory subunit alpha (PIK3R1, UniProt P27986). Binds to activated (phosphorylated) protein-Tyr kinases, through its SH2 domain, and acts as an adapter, mediating the association of the p110 catalytic unit to the plasma membrane. Necessary for the insulin-stimulated increase in glucose uptake and glycogen synthesis in insulin-sensitive tissues
1-phosphatidylinositol 4,5-bisphosphate phosphodiesterase gamma-1 (PLCG1, UniProt P19174), EC 3.1.4.11. Mediates the production of the second messenger molecules diacylglycerol (DAG) and inositol 1,4,5-trisphosphate (IP3). Plays an important role in the regulation of intracellular signaling cascades. Becomes activated in response to ligand-mediated activation of receptor-type tyrosine kinases, such as PDGFRA, PDGFRB, FGFR1, FGFR2, FGFR3 and FGFR4. Plays a role in actin reorganization and cell migration.
Proto-oncogene vav (VAV1, UniProt P15498). Couples tyrosine kinase signals with the activation of the Rho/Rac GTPases, thus leading to cell differentiation and/or proliferation.